Type: synthetic organic

Targets:
1. 5-HT1A receptor [HTR1A] (agonist, full agonist, selective; pKi 8.4-9.4; human; PMID 1386736, 9760039, 9550290, 15628665, 9495870, 10611634, 12527336, 9067310)
2. 5-HT1B receptor [HTR1B] (agonist, full agonist; pIC50 6.2; human; PMID 9303569)
3. 5-HT1D receptor [HTR1D] (agonist, full agonist; pKi 6.9-7.3; human; PMID 10193663, 9303569, 8967979)
4. 5-ht1e receptor [HTR1E] (agonist, full agonist; pKi 5.5; human; PMID 8380639, 14744596)
5. 5-HT1F receptor [HTR1F] (agonist, full agonist; pKi 5.8; human; PMID 8380639)
6. 5-HT2A receptor [HTR2A] (agonist, full agonist; pKi 5.6; human; PMID 15322733)
7. 5-HT2B receptor [Htr2b] (agonist, full agonist; pKi 5.4; rat; PMID 8450835)
8. 5-HT2B receptor [HTR2B] (agonist, full agonist; pKi 5.4; human; PMID 15322733)
9. 5-HT2C receptor [HTR2C] (agonist, full agonist; pKi 5.6; human; PMID 15322733)
10. 5-HT5A receptor [HTR5A] (agonist, full agonist; pKi 5.6-5.7; human; PMID 7988681, 11343685)
11. 5-HT5A receptor [Htr5a] (agonist, full agonist; pKi 5.9; mouse; PMID 8450829, 11343685)
12. 5-HT7 receptor [Htr7] (agonist, full agonist; pKi 7.3-7.5; rat; PMID 8394362, 8397408)
13. 5-HT7 receptor [HTR7] (agonist, full agonist; pKi 6.3-7.6; human; PMID 11414657, 9298538, 8226867, 9720804)
14. 5-HT7 receptor [Htr7] (agonist, full agonist; pKi 6.6; mouse; PMID 8394987)

Ligand: 8-OH-DPAT